microRNA: mmu-miR-466q
Species: Mus musculus
Database: miRTarBase
Content: experimentally tested microRNA to target interactions; genes are those of the organism named

Weak evidence from HITS-CLIP, PMID 19536157 (12):
- Tnfrsf9 (tumor necrosis factor receptor superfamily, member 9)
- Grik3 (glutamate receptor, ionotropic, kainate 3)
- F2rl1 (F2R like trypsin receptor 1)
- Nras (Nras proto-oncogene, GTPase)
- Tubal3 (tubulin, alpha-like 3)
- Ctif (CBP80/20-dependent translation initiation factor)
- Nrg3 (neuregulin 3)
- Fosl2 (fos-like antigen 2)
- Hrk (harakiri, BCL2 interacting protein (contains only BH3 domain))
- Homer2 (homer scaffolding protein 2)
- Unc5b (unc-5 netrin receptor B)
- Prrg3 (proline rich Gla (G-carboxyglutamic acid) 3 (transmembrane))

Weak evidence from HITS-CLIP, PMID 21258322 (49):
- Ankrd28 (ankyrin repeat domain 28)
- Arhgef9 (CDC42 guanine nucleotide exchange factor 9)
- Arl4c (ADP-ribosylation factor-like 4C)
- Auts2 (autism susceptibility candidate 2)
- Bach2 (BTB and CNC homology, basic leucine zipper transcription factor 2)
- Bcl2l15 (BCLl2-like 15)
- Bloc1s6 (biogenesis of lysosomal organelles complex-1, subunit 6, pallidin)
- Cyb5r2 (cytochrome b5 reductase 2)
- Dagla (diacylglycerol lipase, alpha)
- Ddx21 (DExD box helicase 21)
- Dhx33 (DEAH-box helicase 33)
- Dicer1 (dicer 1, ribonuclease type III)
- Dnajb4 (DnaJ heat shock protein family (Hsp40) member B4)
- Dph6 (diphthamine biosynthesis 6)
- Fam53c (family with sequence similarity 53, member C)
- Ffar3 (free fatty acid receptor 3)
- Foxk1 (forkhead box K1)
- Gja5 (gap junction protein, alpha 5)
- Gmeb1 (glucocorticoid modulatory element binding protein 1)
- Hs3st3b1 (heparan sulfate (glucosamine) 3-O-sulfotransferase 3B1)
- Iqsec3 (IQ motif and Sec7 domain 3)
- Itpripl2 (inositol 1,4,5-triphosphate receptor interacting protein-like 2)
- Iws1 (IWS1, SUPT6 interacting protein)
- Llgl1 (LLGL1 scribble cell polarity complex component)
- Mrps24 (mitochondrial ribosomal protein S24)
- Mxi1 (MAX interactor 1, dimerization protein)
- Nacc2 (nucleus accumbens associated 2, BEN and BTB (POZ) domain containing)
- Neu3 (neuraminidase 3)
- Nfatc2 (nuclear factor of activated T cells, cytoplasmic, calcineurin dependent 2)
- Paxbp1 (PAX3 and PAX7 binding protein 1)
- Pkib (protein kinase inhibitor beta, cAMP dependent, testis specific)
- Prkab2 (protein kinase, AMP-activated, beta 2 non-catalytic subunit)
- Prnd (prion like protein doppel)
- Rnf41 (ring finger protein 41)
- Rrn3 (RRN3 RNA polymerase I transcription factor homolog (yeast))
- Spc24 (SPC24, NDC80 kinetochore complex component, homolog (S. cerevisiae))
- Svopl (SV2 related protein homolog (rat)-like)
- Sytl4 (synaptotagmin-like 4)
- Tacr2 (tachykinin receptor 2)
- Tll1 (tolloid-like)
- Tmc7 (transmembrane channel-like gene family 7)
- Tmem263 (transmembrane protein 263)
- Tmprss3 (transmembrane protease, serine 3)
- Tnfsf10 (tumor necrosis factor (ligand) superfamily, member 10)
- Trim71 (tripartite motif-containing 71)
- Wwp2 (WW domain containing E3 ubiquitin protein ligase 2)
- Zc3h12d (zinc finger CCCH type containing 12D)
- Zfp157 (zinc finger protein 157)
- Zfp317 (zinc finger protein 317)

Weak evidence from HITS-CLIP, PMID 23142080 (14):
- Btg2 (BTG anti-proliferation factor 2)
- Cd69 (CD69 antigen)
- Coa5 (cytochrome C oxidase assembly factor 5)
- Dcaf5 (DDB1 and CUL4 associated factor 5)
- Gm5148 (predicted gene 5148)
- Nectin1 (nectin cell adhesion molecule 1)
- Neurl1b (neuralized E3 ubiquitin protein ligase 1B)
- Nmnat3 (nicotinamide nucleotide adenylyltransferase 3)
- Pten (phosphatase and tensin homolog)
- Rad51c (RAD51 paralog C)
- Tagap (T cell activation Rho GTPase activating protein)
- Tagap1 (T cell activation GTPase activating protein 1)
- Ubxn2b (UBX domain protein 2B)
- Yod1 (YOD1 deubiquitinase)

Weak evidence from HITS-CLIP, PMID 23597149 (7):
Ercc6, Pard3b, Armc8, Slc10a5, Rmnd5a, Arl14epl, Slf2

Weak evidence from HITS-CLIP, PMID 25083871 (18):
Aak1, Bcl2l11, Bltp3b, Eif1ad, Etv3, Ilf3, Lin54, Ltf, Mtx3, Mylk, Rhbdl3, Rhobtb1, Sgms1, Slc39a14, Tns4, Zbtb7b, Zeb2os, Zfp26
